O-palmitoyl-L-carnitine (Homo sapiens): relations recorded in HumanCyc
These relations were computed from reaction records, so a cited paper may support only one of the underlying steps.

O-palmitoyl-L-carnitine is produced from (R)-carnitine [PMID 1735445, 1988962, 2355017, 6361812, 7892212]; palmitoyl-CoA(4-) [PMID 1735445, 1988962, 2355017, 6361812, 7892212, 9344464 and 6 more].